Fatty acid biosynthesis in Ehrlichia chaffeensis (strain ATCC CRL-10679 / Arkansas)

Class: Lipid metabolism

Member: Beta-ketoacyl-[acyl-carrier-protein] synthase III, gene fabH (ECH_0448), UniProt Q2GH17, EC 2.3.1.180
  malonyl-[ACP] + acetyl-CoA + H(+) = 3-oxobutanoyl-[ACP] + CO2 + CoA [RHEA:12080]
  Location: Cytoplasm
  Function: Catalyzes the condensation reaction of fatty acid synthesis by the addition to an acyl acceptor of two carbons from malonyl-ACP. Catalyzes the first condensation reaction which initiates fatty acid synthesis and may therefore play a role in governing the total rate of fatty acid production. Possesses both acetoacetyl-ACP synthase and acetyl transacylase activities. Its substrate specificity determines the biosynthesis of branched-chain and/or straight-chain of fatty acids.
  Evidence for the pathway: by sequence model
